Curated chemical-gene interactions, Comparative Toxicogenomics Database
Organism: Homo sapiens

The compound results in increased expression of mRNA:
- ANKRD31, BEST1, CACNB2, CCNG2, CD55, CEACAM5, CYP1A1, DDIT3, DDIT4, FAM157B, FOSL2, HSPA13, IGF1R, INO80B-WBP1, IRAK1BP1, KLHL24, LEKR1, MAGED4, MALAT1, MAP1B, MMP19, NCR3LG1, PRDX6-AS1, RASD1, RNF150, RUNX2, SCN4A, SLC43A1, SLC7A11, SLC7A2, SLC7A5, STC2, TBC1D3K, VEGFA, WDR97, ZFP2 (PMID 32234386)
- ABCC2, ABCC4, SLC51B (PMID 39929294)

The compound results in decreased expression of mRNA:
- AKR1D1, CCNE1, CEBPA, CHST1, KDR, KRT19, LINC02747, LMO1, MAFA, PHOSPHO2-KLHL23, PRKCD, SFPQ, SPANXA1, TMEM238, TNFAIP2, WNT4 (PMID 32234386)
- ABCB11, SLC51A (PMID 39929294)
- CMTM7, MBP (PMID 33969458)

The compound results in decreased expression of protein:
- NEFH, NEFL (PMID 23743148)

The compound results in increased activity of protein:
- CASP3 (PMID 11032765)

The compound binds to protein:
- ESR1 (PMID 32234386)

The compound results in increased expression of protein:
- SQSTM1 (PMID 33617914)

The compound metabolite affects the activity of protein:
- TP53 (PMID 35435491)

Interactions in context:
- the compound inhibits the reaction [GW 4064 results in increased expression of ABCB11 mRNA] (PMID 39929294)
- [the compound co-treated with NADP] results in decreased activity of BCHE protein (PMID 23085349)
- Phenylmethylsulfonyl Fluoride inhibits the reaction [the compound results in increased activity of CASP3 protein] (PMID 11032765)
- 3-methyladenine inhibits the reaction [the compound results in decreased expression of NEFH protein] (PMID 23743148)
- 3-methyladenine inhibits the reaction [the compound results in decreased expression of NEFL protein] (PMID 23743148)
- Acetylcysteine inhibits the reaction [the compound results in increased expression of SQSTM1 protein] (PMID 33617914)

Effects on cell and tissue processes:
- the compound results in increased apoptotic nuclear changes, in Neural Stem Cells, Cell Line, Tumor (PMID 11032765)
- GDPD5 protein affects the reaction [the compound results in increased autophagosome assembly], in Neurons, Cell Line, Tumor (PMID 33617914)
- Sodium Chloride affects the reaction [the compound results in increased autophagosome assembly], in Neurons, Cell Line, Tumor (PMID 33617914)
- the compound results in increased autophagosome assembly, in Neurons, Cell Line, Tumor (PMID 33617914)
- GDPD5 protein affects the reaction [the compound results in increased autophagy], in Neurons, Cell Line, Tumor (PMID 33617914)
- Sodium Chloride affects the reaction [the compound results in increased autophagy], in Neurons, Cell Line, Tumor (PMID 33617914)
- the compound results in increased autophagy, in Neurons, Cell Line, Tumor (PMID 33617914)
- the compound results in decreased cell migration, in Neural Crest, Cells, Cultured (PMID 33969458)
- the compound results in decreased cell population proliferation, in Trophoblasts, Organoids (PMID 35503735)
- Acetylcysteine inhibits the reaction [the compound results in decreased cellular metabolic process], in Neurons, Cell Line, Tumor (PMID 33617914)
- GDPD5 protein affects the reaction [the compound results in decreased cellular metabolic process], in Neurons, Cell Line, Tumor (PMID 33617914)
- Sodium Chloride affects the reaction [the compound results in decreased cellular metabolic process], in Neurons, Cell Line, Tumor (PMID 33617914)
- the compound results in decreased cellular metabolic process, in HEK293 Cells (PMID 32234386)
- the compound results in decreased cellular metabolic process, in Neural Crest, Cells, Cultured (PMID 33969458)
- the compound results in decreased cellular metabolic process, in Neurons, Cell Line, Tumor (PMID 33617914)
- Acetylcysteine inhibits the reaction [the compound affects mitochondrion organization], in Neurons, Cell Line, Tumor, Mitochondria (PMID 33617914)
- Sodium Chloride affects the reaction [the compound affects mitochondrion organization], in Neurons, Cell Line, Tumor, Mitochondria (PMID 33617914)
- the compound affects mitochondrion organization, in Neurons, Cell Line, Tumor, Mitochondria (PMID 33617914)
- Sodium Chloride affects the reaction [the compound results in decreased neuron projection development], in Neurons, Cell Line, Tumor (PMID 33617914)
- the compound results in decreased neuron projection development, in Fetus, Neural Stem Cells, Cells, Cultured (PMID 33969458)
- the compound results in decreased neuron projection development, in Neurons, Cell Line, Tumor (PMID 33617914)
- the compound results in decreased oligodendrocyte differentiation, in Fetus, Neural Stem Cells, Cells, Cultured (PMID 33969458)
- Cyclosporine inhibits the reaction [the compound results in increased positive regulation of apoptotic process], in Neural Stem Cells, Cell Line, Tumor (PMID 11032765)
- Acetylcysteine inhibits the reaction [the compound results in increased protein lipidation], in Neurons, Cell Line, Tumor (PMID 33617914)
- the compound results in increased protein lipidation, in Neurons, Cell Line, Tumor (PMID 33617914)
- Acetylcysteine inhibits the reaction [[the compound affects reactive oxygen species metabolic process] which results in increased abundance of Reactive Oxygen Species], in Neurons, Cell Line, Tumor (PMID 33617914)
- Sodium Chloride affects the reaction [[the compound affects reactive oxygen species metabolic process] which results in increased abundance of Reactive Oxygen Species], in Neurons, Cell Line, Tumor (PMID 33617914)
- the compound affects reactive oxygen species metabolic process, in Neurons, Cell Line, Tumor (PMID 33617914)
- [the compound affects reactive oxygen species metabolic process] which results in increased abundance of Reactive Oxygen Species, in Neurons, Cell Line, Tumor (PMID 33617914)
- Acetylcysteine inhibits the reaction [the compound affects regulation of mitochondrial membrane potential], in Neurons, Cell Line, Tumor (PMID 33617914)
- Sodium Chloride affects the reaction [the compound affects regulation of mitochondrial membrane potential], in Neurons, Cell Line, Tumor (PMID 33617914)
- the compound affects regulation of mitochondrial membrane potential, in Neurons, Cell Line, Tumor (PMID 33617914)

Compound: tri-o-cresyl phosphate (MeSH C025541)
